A human signalling or metabolic network element (an asterisk marks a variant)

Definition
NADP+ -- (IDH1/2,PGD,G6PD) -> NADPH

Steps
1) NADP+ is converted or moved to NADPH by (IDH1/2,PGD,G6PD) (IDH1, IDH2, PGD, G6PD).

Metabolites
- NADP+ (C00006)
- NADPH (C00005)

Genes
- IDH1; isocitrate dehydrogenase (NADP(+)) 1 (GeneID 3417)
- IDH2; isocitrate dehydrogenase (NADP(+)) 2 (GeneID 3418)
- PGD; phosphogluconate dehydrogenase (GeneID 5226)
- G6PD; glucose-6-phosphate dehydrogenase (GeneID 2539)

Name of this network: NADP+ reduction
KEGG network element N00905, Homo sapiens
Type: Reference

Network maps
- Glutathione biosynthesis (nt06026)

Pathways
- Glutathione metabolism (hsa00480)
